2',4,4',6'-tetrahydroxychalcone:oxygen oxidoreductase
KEGG reaction R07224

[Equation]
Naringenin chalcone + Oxygen <=> Aureusidin + H2O

[Compounds]
* H2O (C00001, H2O)
* Oxygen (C00007, O2)
* Naringenin chalcone (C06561, C15H12O5)
* Aureusidin (C08576, C15H10O6)

[Substrate-product pairs]
* Naringenin chalcone / Aureusidin (RC02001)

[Enzymes]
* aureusidin synthase (EC 1.21.3.6)
